Organism: Rattus norvegicus
Source: CORUM 5.0

Subunits:
- Cacnb1
- Cacnb3

Complex: Cacnac2-Cacnlb3 complex